Pathway figure: Integrated Transcriptomic and Metabolomic Analysis Reveals Nitrogen-Mediated Delay of Premature Leaf Senescence in Red Raspberry Leaves
Paper: Integrated Transcriptomic and Metabolomic Analysis Reveals Nitrogen-Mediated Delay of Premature Leaf Senescence in Red Raspberry Leaves. Qiang Huo, et al. Plants (Basel). 2025 Aug;14(15). PMC12349029, F13

Caption: Key pathway of red raspberry premature senescence
